Pathway: 5-phospho-alpha-D-ribose 1-diphosphate biosynthesis
Organism: Psychromonas ingrahamii (strain DSM 17664 / CCUG 51855 / 37)

Class: Metabolic intermediate biosynthesis

Sub-pathway: 5-phospho-alpha-D-ribose 1-diphosphate from D-ribose 5-phosphate (route II)
Step 3 of 3: Ribose 1,5-bisphosphate phosphokinase PhnN, gene phnN (Ping_3685), UniProt A1T0U7, EC 2.7.4.23
  alpha-D-ribose 1,5-bisphosphate + ATP = 5-phospho-alpha-D-ribose 1-diphosphate + ADP [RHEA:20109]
  Evidence for the pathway: by sequence model
